DAZ4 (Homo sapiens): relations recorded in Comparative Toxicogenomics Database
Gene-to-gene relations here were derived automatically, often by joining two papers through a shared chemical. They need not mean that one gene acts on the other.

DAZ4 is affected by Arsenic Trioxide [PMID 15761015]; CGP 52608 [PMID 28238834]; aflatoxin B1 [PMID 27153756]; cyclosporin A [PMID 22147139]; valproic acid [PMID 29154799].
DAZ4 is in a complex with RORA.